Possible Homo sapiens genes, matched automatically to the figure's text: TRAF2, TAB2, TRADD, FADD, REL, CASP8, RELA

Caption: Model of the Drosophila IMD and mammalian TNF signalling pathways. Ligand binding causes clustering of PGRP receptors (Drosophila) or TNF-R1 receptors (mammals) followed by recruitment of adaptor proteins such as Imd and dFADD or RIP1 and TRADD. In IMD signalling Dredd binds to dFADD and is autocatalytically activated to cleave IMD, generating a newly exposed N-terminal residue that in turn binds the E3-ligase DIAP2. DIAP2 adds K63-linked ubiquitin chains to IMD and Dredd, which are necessary for downstream signalling, ultimately leading to cleavage of Relish and induction of AMP genes. Mammalian TNF-R1 signalling involves assembly of two molecularly and spatially distinct complexes: complex I and II. The initial membrane-bound complex I consists of TRADD, RIP1 and TRAF2 and rapidly transduces inflammatory signals via NF-κB, similar to the Drosophila IMD pathway. In a second step, TRADD, RIP1 and TRAF2 dissociate from the TNF-R1 and, together with FADD and caspase-8, form complex II. In the absence of NF-κB activity from complex I, complex II can initiate caspase-8 activation and cell death.
Paper: Innate immunity: regulation of caspases by IAP-dependent ubiquitylation. Christina Falschlehner, et al. EMBO J. 2012 Jun 13;31(12):2750-2752. PMC3380218, F1
Pathway figure: The Drosophila IMD and mammalian TNF signalling pathways
